Pathway figure: Cholecystectomy promotes colon carcinogenesis by activating the Wnt signaling pathway by increasing the deoxycholic acid level
Paper: Cholecystectomy promotes colon carcinogenesis by activating the Wnt signaling pathway by increasing the deoxycholic acid level. Yuxia Yao, et al. Cell Commun Signal. 2022;20:71. PMC9131663, F7

Caption: Diagram of molecular mechanism
